Automatic matches of the figure's words to Homo sapiens gene names (unchecked): CD28, HK2, MTOR, FAS, MYC, HMGCR, LDHA

Caption: HK2: hexokinase 2; PKM2: pyruvate kinase muscle isozyme M2; LDHa: lactate dehydrogenase A; PDH: pyruvate dehydrogenase; PDHK1: pyruvate dehydrogenase kinase 1; ACC1: acetyl-CoA carboxylase 1; FASN: fatty acid synthase; HMGCR: 3-hydroxy-3-methylglutaryl CoA reductase. Metabolic enzymes highlighted in blue are the ones that have been shown to be involved in TH17 differentiation and function. Solid arrows indicate single-step reactions; dashed arrows indicate multiple steps involved (For interpretation of the references to colour in this figure legend, the reader is referred to the web version of this article).
Paper: Metabolic regulation of TH17 cells. Hongxing Shen, et al. Mol Immunol. ;109:81-87. PMC7059830, F1
Pathway figure: Glycolytic-lipogenic pathway in TH17 cells
